Type: protein
Organism: Homo sapiens

Targets:
- [this protein] up-regulates the quantity of sodium(1+) (chemical) by relocalization. PMID 30173760
- [this protein] down-regulates the quantity of calcium(2+) (small molecule) by relocalization. PMID 30173760
- [this protein] down-regulates the quantity of potassium(1+) (small molecule) by relocalization. PMID 30173760

Regulator: SLC24A2
Identifier: Q9UI40
Protein name: Sodium/potassium/calcium exchanger 2